UDP-3-O-acylglucosamine N-acyltransferase (gene LPXD, UniProt Q6G1J4, HMDBP13840)

Organism: Bartonella quintana str. Toulouse
EC: 2.3.1.191
Specific function: Catalyzes the N-acylation of UDP-3-O-acylglucosamine using 3-hydroxyacyl-ACP as the acyl donor. Is involved in the biosynthesis of lipid A, a phosphorylated glycolipid that anchors the lipopolysaccharide to the outer membrane of the cell.
Domains: Hexapep; (PF00132), LpxD (PF04613)

Associated metabolites
Lipopolysaccharide

Pathways
Lipopolysaccharide biosynthesis (map00540); LPS lipid A biosynthesis

Gene Ontology
Biological process: lipid A biosynthetic process
Molecular function: N-acyltransferase activity

References
PMID 15210978